Pathway: coenzyme A biosynthesis
Organism: Mycobacterium ulcerans (strain Agy99)

Class: Cofactor biosynthesis

Sub-pathway: CoA from (R)-pantothenate
Step 1 of 5: Pantothenate kinase, gene coaA (MUL_0189), UniProt A0PKS1, EC 2.7.1.33
  (R)-pantothenate + ATP = (R)-4'-phosphopantothenate + ADP + H(+) [RHEA:16373]
  Location: Cytoplasm
  Evidence for the pathway: by sequence model
Step 1 of 5: Type III pantothenate kinase, gene coaX (MUL_4182), UniProt A0PV48, EC 2.7.1.33
  (R)-pantothenate + ATP = (R)-4'-phosphopantothenate + ADP + H(+) [RHEA:16373]
  Cofactors: NH4(+), K(+)
  Location: Cytoplasm
  Evidence for the pathway: by sequence model
Step 4 of 5: Phosphopantetheine adenylyltransferase, gene coaD (MUL_1994), UniProt A0PQ17, EC 2.7.7.3
  (R)-4'-phosphopantetheine + ATP + H(+) = 3'-dephospho-CoA + diphosphate [RHEA:19801]
  Cofactors: Mg(2+)
  Location: Cytoplasm
  Evidence for the pathway: by sequence model
